NAD(P) transhydrogenase subunit beta (pntB, b1602, UniProt P0AB67); also called Nicotinamide nucleotide transhydrogenase subunit beta, Pyridine nucleotide transhydrogenase subunit beta

Organism: Escherichia coli K-12 MG1655
EC: 7.1.1.1
Location: Cell inner membrane; Multi-pass membrane protein
General function: Involved in NAD(P)+ transhydrogenase (AB-specific) activity
Specific function: The transhydrogenation between NADH and NADP is coupled to respiration and ATP hydrolysis and functions as a proton pump across the membrane

Reactions
NAD + NADPH <=> NADH + NADP
Hydrogen ion + NADH + NADP => NADPH + NAD
NADH + NADP + 2 Hydrogen ion => 2 Hydrogen ion + NAD + NADPH

Pathways
NAD phosphorylation and dephosphorylation (PW002081)

Metabolites
Hydrogen ion; NAD; NADH; NADP; NADPH

Gene Ontology
Component: cell part; integral to membrane; intrinsic to membrane; membrane part
Function: binding; catalytic activity; NAD(P)+ transhydrogenase (AB-specific) activity; NAD(P)+ transhydrogenase activity; NADP or NADPH binding; nucleotide binding; oxidoreductase activity; oxidoreductase activity, acting on NADH or NADPH; oxidoreductase activity, acting on NADH or NADPH, NAD or NADP as acceptor
Process: metabolic process; oxidation reduction

References
PMID 1633824, PMID 9097039, PMID 9278503, PMID 3525165, PMID 15919996, PMID 16738553, PMID 1932078